pnpla6 (ZFIN:ZDB-GENE-050107-4)
GO-CAM causal activity model. Organism: Danio rerio.

Annotated activities:
- pnpla6 has carboxylic ester hydrolase activity [sequence similarity: PMID 22996643]
- pnpla6 acts causally upstream of or within neuron development [mutant phenotype: PMID 22996643]
- pnpla6 acts causally upstream of or within negative regulation of BMP signaling pathway [mutant phenotype: PMID 22996643]
- pnpla6 acts causally upstream of or within anterior/posterior axis specification [mutant phenotype: PMID 22996643]
- pnpla6 acts causally upstream of or within axonogenesis [mutant phenotype: PMID 22996643]